Benzo[ghi]perylene
KEGG compound C14318
Also called: 1,12-Benzoperylene

Properties:
* Formula: C22H12
* Exact mass: 276.0939
* Mol weight: 276.33

Cross-references:
* CAS: 191-24-2
* PubChem: 17395318
* ChEBI: 34568
* J-GLOBAL: J5.878E
